The 7 TMS Asgard Archaeal (7-AA) Family (TC 9.B.320)

Transporter Classification Database family. Class 9: Incompletely Characterized Transport Systems; subclass 9.B: Putative transport proteins. 13 transport systems.

9.B.320.1.1  UP of 244 aas and 7 TMSs.
  Example: UP of Candidatus Heimdallarchaeota archaeon AB_125
  Protein: OLS32677 - OLS32677.1 hypothetical protein HeimAB125_06450 - Candidatus Heimdallarchaeota archaeon AB_125 - 7 TMS

9.B.320.1.2  Uncharacterized protein of 250 aas and 7 TMS.
  Example: UP of Euryarchaeota archaeon
  Protein: RMG28594.1 - hypothetical protein D6732_18790 - Euryarchaeota archaeon - 7 TMS

9.B.320.1.3  Uncharacterized protein of 271 aas and 7 TMSs. Isolated from a marine sediment.
  Example: UP of Candidatus Heimdallarchaeota
  Protein: RLI70411.1 - hypothetical protein DRP02_07875 - Candidatus Heimdallarchaeota archaeon - 7 TMS

9.B.320.1.4  Uncharacterized protein of 243 aas and 7 TMSs.
  Example: UP of Candidatus Lokiarchaeota
  Protein: OLS15120 - OLS15120.1 hypothetical protein RBG13Loki_1255 - Candidatus Lokiarchaeota archaeon CR_4 - 7 TMS

9.B.320.1.5  Uncharacterized protein of 275 aas and 8 TMSs.
  Example: UP of Candidatus Lokiarchaeota
  Protein: OLS13171.1 - hypothetical protein RBG13Loki_3207 - Candidatus Lokiarchaeota archaeon CR_4 - 8 TMS

9.B.320.1.6  Uncharacterized protein of 277 aas and 7 TMSs.
  Example: UP of Candidatus Lokiarchaeota
  Protein: OLS16018.1 - hypothetical protein RBG13Loki_0346 - Candidatus Lokiarchaeota archaeon CR_4 - 7 TMS

9.B.320.1.7  Uncharacterized protein of 475 aas and 7 N-terminal TMSs with a C-terminal hydrophilic domain.
  Example: UP of Candidatus Bathyarchaeota
  Protein: PMB75197.1 - hypothetical protein C0193_01605 - Candidatus Bathyarchaeota archaeon - 7 TMS

9.B.320.1.8  Uncharacterized protein of 311 aas and 7 TMSs.
  Example: UP of Candidatus Heimdallarchaeota
  Protein: RLI68899.1 - hypothetical protein DRP02_11675 - Candidatus Heimdallarchaeota archaeon - 7 TMS

9.B.320.2.1  Uncharacterized protein of 387 aas with 7 N-terminal TMSs followed by a hydrophilic domain.
  Example: UP of Streptomyces albulus
  Protein: AIA03485.1 - integral membrane protein - Streptomyces albulus - 7 TMS

9.B.320.2.2  Uncharacterized protein of 396 aas and 7 N-terminal TMSs with a C-terminal hydrophilic domain.
  Example: UP of Streptomyces subrutilus
  Protein: OEJ30893.1 - hypothetical protein BGK67_05615 - Streptomyces subrutilus - 7 TMS

9.B.320.2.3  Uncharacterized protein of 382 aas and 7 N-terminal TMSs with a C-terminal hydrophilic domain.
  Example: UP of Amycolatopsis halophila
  Protein: WP_034273664.1 - hypothetical protein - Amycolatopsis halophila - 7 TMS

9.B.320.2.4  Uncharacteerized protein of 412 aas and 7 N-terminal TMSs plus a C-terminal hydrophilic domain.
  Example: UP of Couchioplanes caeruleus
  Protein: WP_071803463.1 - hypothetical protein - Couchioplanes caeruleus - 7 TMS

9.B.320.2.5  Uncharacterized protein of 406 aas and 7 N-terminal TMSs. This protein brings up two members of subfamily 9.B.320.1, aligning asbout 280 residues, the best being 9.B.320.1.3 with an overall score of 0.002.
  Example: UP of Kutzneria buriramensis
  Protein: REH31089.1 - hypothetical protein BCF44_122112 - Kutzneria buriramensis - 7 TMS